EC 3.1.4.41: sphingomyelin phosphodiesterase D

Class: Hydrolases (EC 3.-.-.-) > Acting on ester bonds (EC 3.1.-.-) > Phosphoric diester hydrolases (EC 3.1.4.-)
Reaction catalysed:
- a sphingomyelin + H2O = an N-acylsphing-4-enine 1-phosphate + choline + H(+)
Rhea reactions: a sphingomyelin + H2O = an N-acylsphing-4-enine 1-phosphate + choline + H(+) (RHEA:20984)
Comments:
- Does not act on phosphatidylcholine, but hydrolyzes 2-lysophosphatidylcholine to choline and 2-lysophosphatidate.
Cofactors recorded on its proteins: Mg(2+) (10)

Swiss-Prot proteins (10 in 10 organisms):
- Ajellomyces capsulatus (strain G186AR / H82 / ATCC MYA-2454 / RMSCC 2432) (Darling's disease fungus) (Histoplasma capsulatum): HCBG_06705 (C0NUU1)
- Arcanobacterium haemolyticum (strain ATCC 9345 / DSM 20595 / CCM 5947 / CCUG 17215 / LMG 16163 / NBRC 15585 / NCTC 8452 / 11018): pld (Q59121)
- Aspergillus flavus (strain ATCC 200026 / FGSC A1120 / IAM 13836 / NRRL 3357 / JCM 12722 / SRRC 167): AFLA_004420 (B8NQ51)
- Coccidioides immitis (strain RS) (Valley fever fungus): CIMG_06182 (J3K844)
- Corynebacterium pseudotuberculosis: pld (P20626)
- Corynebacterium ulcerans: pld (Q59332)
- Paracoccidioides brasiliensis (strain Pb03): PABG_02293 (C0S3M9)
- Trichophyton mentagrophytes (strain ATCC MYA-4681 / CBS 112371) (Arthroderma benhamiae): ARB_01728 (D4AZV8)
- Trichophyton rubrum (strain ATCC MYA-4607 / CBS 118892) (Athlete's foot fungus): TERG_01406 (F2SCC4)
- Uncinocarpus reesii (strain UAMH 1704) (Gymnoascus siglerae): UREG_04748 (C4JUE5)
